Class: ligand-gated ion channel

Ligands:
- Endogenous: Cu2+ (allosteric modulator, inhibition, non-selective; pIC50 4.8-5.4; human; endogenous; not affected by β subunit co-expression)
- Endogenous: H+ (allosteric modulator, inhibition, non-selective; human; endogenous)
- Endogenous: Zn2+ (allosteric modulator, inhibition, non-selective; pIC50 4.8; human; endogenous)
- Endogenous: Zn2+ (allosteric modulator, potentiation, non-selective; pEC50 7.4; human; endogenous; not affected by β subunit co-expression)
- Approved drug: Δ9-tetrahydrocannabinol (allosteric modulator, potentiation, selective; pEC50 5.5; human; ~1500% potentiation)
- Approved drug: colchicine (antagonist, selective; pIC50 3.5; human)
- Approved drug: nifedipine (antagonist, selective; pIC50 5.5; human)
- Approved drug: tropisetron (antagonist, selective; pKi 4.1; human)
- HU-210 (allosteric modulator, potentiation, selective; pEC50 6.6; human)
- anandamide (allosteric modulator, potentiation, selective; pEC50 7.4; human)
- PMBA (antagonist, selective; human)
- [3H]strychnine (antagonist, non-selective; human)
- bilobalide (antagonist, selective; pIC50 4.7; human)
- ginkgolide X (antagonist, selective; pIC50 6.1; human)
- onternabez (antagonist, selective; human; weak inhibition)
- pregnenolone sulphate (antagonist, selective; pKi 5.7; human)
- strychnine (antagonist, selective; human)
- cyanotriphenylborate (channel blocker, non-selective; pIC50 5.9; human; PMID 8090751)
- ginkgolide B (channel blocker, non-selective; pIC50 5.1-6.2; human)
- picrotin (channel blocker, non-selective; pIC50 5.3; human)
- picrotoxin (channel blocker, non-selective; pIC50 5.2; human)
- picrotoxinin (channel blocker, non-selective; pIC50 5.3; human)

Rank order of potency: glycine > β-alanine > taurine (Human)
Rank order of potency: glycine > β-alanine > taurine (None)

Target: glycine receptor α1 subunit
Family: Glycine receptors
Genes: human GLRA1; mouse Glra1; rat Glra1